Gene mutations in OCCC and their association with the activation of pro-tumoral signaling pathways
The immunotherapy era in ovarian clear cell carcinoma: current evidence and future perspective. Anna Passarelli, et al. Front Immunol. 2025 Nov 26;16(NA). PMC12689877, F1

Gene mutations in OCCC and their association with the activation of pro-tumoral signaling pathways. PI3KCA/PTEN mutations induce high levels of PI3K/Akt/mTOR activation, which increases the expression and signaling of IL-6 and the expression of VEGF. VEGF, in turn, promotes angiogenesis and enhances the activity of Tregs and MDSCs, contributing to immunosuppression. IL-6, through its interaction with its receptor, activates STAT3, which enhances the nuclear translocation and transcriptional activity of HIF-1, resulting in chemoresistance and proliferation. Conversely, HIF-1 enhances the activation of STAT3. ARID1A mutations lead to increased levels of HDAC6. HDAC6 increases IL-10 expression, which, in turn, promotes the polarization of macrophages toward an M2 pro-tumoral phenotype, leading to IL-6 secretion and supporting immunosuppression. Concomitant mutations of ARID1A and PTEN promote the expression of immune checkpoints such as LAG-3 and PD-L1, contributing to T-cell anergy and the differentiation of Tregs

Text mining of the figure suggests these Homo sapiens genes: PTEN, ARID1A, HDAC6, MTOR, STAT3, LAG3
